Reaction: 2 a reduced ferredoxin [iron-sulfur] cluster + H(+) + O2 + PG(18:2(9Z,12Z)/16:0) = 2 an oxidized ferredoxin [iron-sulfur] cluster + 1-(9Z,12Z,15Z-octadecatrienoyl)-2-hexadecanoyl-sn-glycero-3-phospho-(1'-sn-glycerol) + 2 H2O
Mass and charge balanced.
Compounds:
- a reduced ferredoxin [iron-sulfur] cluster (MNXM169; metacycM:Reduced-ferredoxins), Fe2S2*8, charge 1, SMILES [*][*][Fe+2]1([*][*])[S-2][Fe+3]([*][*])([*][*])[S-2]1
- H(+) (MNXM1; mnx:PROTON), H, charge 1, SMILES [H+]
- O2 (MNXM735438; chebi:15379), O2, charge 0, SMILES O=O
- PG(18:2(9Z,12Z)/16:0) (MNXM7975; chebi:89351), C40H75O10P, charge 0, SMILES CCCCC/C=C\C/C=C\CCCCCCCC(=O)OC[C@H](COP(=O)(O)OC[C@@H](O)CO)OC(=O)CCCCCCCCCCCCCCC
- an oxidized ferredoxin [iron-sulfur] cluster (MNXM178; metacycM:Oxidized-ferredoxins), Fe2S2*8, charge 2, SMILES [*][*][Fe+3]1([*][*])[S-2][Fe+3]([*][*])([*][*])[S-2]1
- 1-(9Z,12Z,15Z-octadecatrienoyl)-2-hexadecanoyl-sn-glycero-3-phospho-(1'-sn-glycerol) (MNXM9568; slm:000040830), C40H72O10P, charge -1, SMILES CC/C=C\C/C=C\C/C=C\CCCCCCCC(=O)OC[C@H](COP(=O)([O-])OC[C@@H](O)CO)OC(=O)CCCCCCCCCCCCCCC
- H2O (WATER; mnx:WATER), H2O, charge 0, SMILES [H]O[H]

The same reaction in each source database:
- MetaCyc: 1-linoleoyl-2-palmitoyl-phosphatidylglycerol + dioxygen + 2 a reduced ferredoxin [iron-sulfur] cluster + 2 H+ => 1-alpha-linolenoyl-2-palmitoyl-phosphatidylglycerol + 2 H2O + 2 an oxidized ferredoxin [iron-sulfur] cluster

Names: sn-2 acyl-lipid omega-3 desaturase (ferredoxin)
EC numbers: 1.14.19.35 (sn-2 acyl-lipid omega-3 desaturase (ferredoxin))
Source identifiers: MetaCyc RXN-8317
MetaNetX MNXR122253
